A KEGG ortholog group

## Pathways
* TGF-beta signaling pathway (map04350)

## Diseases
* Buschke-Ollendorff syndrome (H00452)

## Functional classification
* KEGG Orthology (KO) > Brite Hierarchies > Protein families: signaling and cellular processes > Cytoskeleton proteins
* Cytoskeleton proteins > Eukaryotic cytoskeleton proteins > Intermediate filaments > Intermediate filament-binding proteins

This ortholog is inner nuclear membrane protein Man1.
KEGG ortholog K19410
Symbol: LEMD3, MAN1

## Genes in model organisms
* Homo sapiens (human): LEMD3
* Mus musculus (house mouse): Lemd3
* Drosophila melanogaster (fruit fly): MAN1
* Rattus norvegicus (rat): Lemd3
* Danio rerio (zebrafish): lemd3

## References
* Lin F et al. MAN1, an integral protein of the inner nuclear membrane, binds Smad2 and Smad3 and antagonizes transforming growth factor-beta signaling. Hum Mol Genet 14:437-45 (2005) PMID:15601644
